Candidate Homo sapiens genes, from OCR of the figure and alias matching: FANCD2, SLC7A11, ATF4, TGFBI

Caption: Association of ferroptosis-associated genes with metastasis or recurrence of endometrial cancer. ASSP2 and p190A inhibit migration of endometrial cancer via inactivating the Hippo–YAP signaling pathway. YAP promotes the expression of SLC7A11 directly or through inhibiting ATF4 degradation. YAP also promotes the increase of IL-6, IL-1, IRS1, and GAB2, which may inhibit lipid peroxidation to promote invasion or migration. TGFβ1 promotes the expression of FSP1, which inhibit lipid peroxidation to promote invasion or migration. After Nrf2 dissociated from KEAP1, activated Nrf2 inhibits lipid peroxidation to promote invasion or migration. p53 enhances the expression of CDKN1A to promote lipid peroxidation. MGST1, FANCD2, and DDP4 may promote invasion or migration through inhibiting lipid peroxidation and ferroptosis. HOMX1 may restrain invasion or migration through promoting lipid peroxidation and ferroptosis. Moreover, increased ubiquitinated degradation of p53 results in the decreased expression of CDKN1A, which results in reduced ferroptosis and enhanced recurrence. FANCD2 and YAP may promote recurrence through inhibiting lipid peroxidation and ferroptosis. BAP1 may prevent recurrence through promoting lipid peroxidation and ferroptosis. P in the graph represents phosphorylation.
Paper: Ferroptosis: Opportunities and Challenges in Treating Endometrial Cancer. Jianfa Wu, et al. Front Mol Biosci. 2022;9:929832. PMC9284435, F2
Pathway figure: Ferroptosis: Opportunities and Challenges in Treating Endometrial Cancer
